1,7-phenanthroline
Xenopus laevis, Comparative Toxicogenomics Database, MeSH C053486

1,7-phenanthroline results in decreased expression of protein:
- GSR (PMID 17091503)
